7,8-dihydroneopterin triphosphate biosynthesis in Dechloromonas aromatica (strain RCB)

Class: Cofactor biosynthesis

Sub-pathway: 7,8-dihydroneopterin triphosphate from GTP
Step 1 of 1: GTP cyclohydrolase FolE2 1, gene folE2-1 (Daro_0489), UniProt Q47IT5, EC 3.5.4.16
  GTP + H2O = 7,8-dihydroneopterin 3'-triphosphate + formate + H(+) [RHEA:17473]
  Function: Converts GTP to 7,8-dihydroneopterin triphosphate.
  Evidence for the pathway: by sequence model
Step 1 of 1: GTP cyclohydrolase FolE2 2, gene folE2-2 (Daro_3062), UniProt Q47BI9, EC 3.5.4.16
  GTP + H2O = 7,8-dihydroneopterin 3'-triphosphate + formate + H(+) [RHEA:17473]
  Function: Converts GTP to 7,8-dihydroneopterin triphosphate.
  Evidence for the pathway: by sequence model
